EC 3.1.3.4: phosphatidate phosphatase (BRENDA) (part 11 of 14)
Reaction: a 1,2-diacylglycerol 3-phosphate + H2O = a 1,2-diacyl-sn-glycerol + phosphate

Variants (continued):
- S734L (Majeed mutation in lipin-2, which alters a serine residue that is located in the C-LIP domain downstream of the enzyme active site and coactivator motifs. Mutation completely abolishes PAP activity in both lipin-1 and lipin-2 backgrounds); Homo sapiens [Donkor 2009]
- S744A (phosphorylation site mutant, mutation diminishes inhibitory effects of phosphorylation by Pho85p-Pho80p); Saccharomyces cerevisiae [Choi 2012]
- S748A (phosphorylation site mutant, mutation diminishes inhibitory effects of phosphorylation by Pho85p-Pho80p); Saccharomyces cerevisiae [Choi 2012]
- T116I (91% of the dephosphorylation activity of the wild-type enzyme with lysophosphatidate as substrate); Mus musculus [Zhang 2000]
- T122S (97% of the dephosphorylation activity of the wild-type enzyme with lysophosphatidate as substrate); Mus musculus [Zhang 2000]
- T5P (85% of the dephosphorylation activity of the wild-type enzyme with lysophosphatidate as substrate); Mus musculus [Zhang 2000]
- T723A (phosphorylation site mutant, mutation diminishes inhibitory effects of phosphorylation by Pho85p-Pho80p); Saccharomyces cerevisiae [Choi 2012]
- V57A mutant based on non-phosphorylatable mutant, in which 21 serine/threonine residues are mutated to alanine. The additional mutation does not affect binding to serine/threonine protein phosphatase-1 catalytic subunit; Homo sapiens [Kok 2014]
- V64A mutant based on non-phosphorylatable mutant, in which 21 serine/threonine residues are mutated to alanine. The additional mutation does not affect binding to serine/threonine protein phosphatase-1 catalytic subunit; Homo sapiens [Kok 2014]
- W637A (the mutant is not functional in vivo though the mutation does not compromise the PAH1-encoded enzyme activity); Saccharomyces cerevisiae [Park 2017]
- W637E (the mutant is not functional in vivo though the mutation does not compromise the PAH1-encoded enzyme activity); Saccharomyces cerevisiae [Park 2017]
- W637F (the mutation does not compromise the PAH1-encoded enzyme activity); Saccharomyces cerevisiae [Park 2017]
- W637R (the mutant is not functional in vivo though the mutation does not compromise the PAH1-encoded enzyme activity); Saccharomyces cerevisiae [Park 2017]
- Y168F (87% of the dephosphorylation activity of the wild-type enzyme with lysophosphatidate as substrate); Mus musculus [Zhang 2000]
- Y221W (51% of the dephosphorylation activity of the wild-type enzyme with lysophosphatidate as substrate); Mus musculus [Zhang 2000]

Subunits:
- LPP1 monomers might exist in equilibrium with oligomeric LPP1, the LPP1 monomer is inactive, endogenous LPP2 and LPP3 form a complex; Mus musculus [Long 2008]
- PAP1 activity is conferred by the DxDxT motif of the C-Lip domain contained in all lipin family members; Saccharomyces cerevisiae [Reue 2008]
- PAP1 contains the catalytic motif DIDGT at residues 398402 and a conserved Gly80 residue; Saccharomyces cerevisiae [Han 2007]
- PAP1 enzyme has a DxDxT catalytic motif within a haloacid dehalogenase- like domain, the DPP1-and LPP1-encoded PAP2 enzymes contain a three-domain lipid phosphatase motif that is localized to the hydrophilic surface of the membrane; Saccharomyces cerevisiae [Carman 2006]
- lipid phosphate phosphatase enzymes possess a three-domain lipid phosphatase motif that is localized to the hydrophilic surface of the membrane, the conserved arginine residue in domain 1 and the conserved histidine residues in domains 2 and 3 are essential for catalytic activity; Saccharomyces cerevisiae [Carman 2007]
- lipin contains the DXDX(T/V) active site motif; Saccharomyces cerevisiae [Kim 2007]
- the LPPs contain three conserved active site domains and six conserved transmembrane domains; Drosophila melanogaster [Brindley 2004]
- the enzyme has six putative transmembrane domains and a hydrophilic region that contains a phosphatase motif required for its catalytic activity, membrane topology, overview; Saccharomyces cerevisiae [Han 2004]
- the isozymes PAPalpha and PAPbeta contain the six transmembrane regions and the consensus sequences corresponding to the catalytic domain of the phosphatase family; Vigna unguiculata [Franca 2008]
- x * 23371, isozyme LPPdelta, sequence calculation; Arabidopsis thaliana [Nakamura 2007]
- x * 25000, SDS-PAGE; Acholeplasma laidlawii [Berg 1997]
- x * 25736, isozyme LPPgamma, sequence calculation; Arabidopsis thaliana [Nakamura 2007]
- x * 27000, SDS-PAGE; Streptomyces coelicolor [Comba 2013]
- x * 30578, isozyme LPPepsilon1, sequence calculation; Arabidopsis thaliana [Nakamura 2007]
- x * 31000 + x * 34500 + x * 35000, SDS-PAGE, FLAG-tagged and Myc-tagged LPP1; Cavia porcellus [Long 2008]
- x * 31000-36000, recombinant Myc-tagged and/or FLAG-tagged LPP1 or LLP3, SDS-PAGE; Mus musculus [Long 2008]
- x * 31512, isozyme LPPepsilon2, sequence calculation; Arabidopsis thaliana [Nakamura 2007]
- x * 32000 + x * 34000, Western blot analysis, LPP3. X * 33000 , Western blot analysis, LPP2; Cricetulus griseus [Long 2008]
- x * 32158, isoenzyme PAP-2a, calculation from nucleotide sequence; Homo sapiens [Kai 1997]
- x * 32400, recombinant PA-PSP, SDS-PAGE; Homo sapiens [Theofilopoulos 2008]
- x * 33000 + x * 36000, SDS-PAGE, FLAG-tagged and Myc-tagged LPP2. x * 32000 + x * 34000 + x * 36000, SDS-PAGE, FLAG-tagged and Myc-tagged LPP3; Homo sapiens [Long 2008]
- x * 35119, isoenzyme PAP-2b, calculation from nucleotide sequence; Homo sapiens [Kai 1997]
- x * 37000, SDS-PAGE; Tetrahymena thermophila [Pillai 2017]
- x * 38000, enzyme form PAP2B, SDS-PAGE; Rattus norvegicus [Fleming 1995]
- x * 38000-40000, SDS-PAGE; Homo sapiens [Chatterjee 2011]
- x * 40000, SDS-PAGE; Streptomyces coelicolor [Comba 2013]
- x * 45000, 45-kDA enzyme form, SDS-PAGE, x * 91000, 91-kDA enzyme form, SDS-PAGE, x * 104000, 104-kDa enzyme form, SDS-PAGE; Saccharomyces cerevisiae [Carman 1997]
- x * 45000-52000, SDS-PAGE; Homo sapiens [English 1997]
- x * 46151, isozyme LPPdelta, sequence calculation; Arabidopsis thaliana [Nakamura 2007]
- x * 51000, cationic enzyme form, SDS-PAGE; Rattus norvegicus [Waggoner 1995]
- x * 83000, SDS-PAGE under reducing and nonreducing conditions; Sus scrofa [Kanoh 1992]
- yeast PAH1 protein sequence contains a haloacid dehalogenase domain, which includes a DXDXT motif found in a superfamily of Mg2+-dependent phosphatases; Saccharomyces cerevisiae [Donkor 2007]
- dimer (Wunen forms homodimers); Drosophila melanogaster [Pyne 2004]
- dimer (catalytic activity is required for dimerisation); Drosophila melanogaster [Pyne 2009]
- dimer (dimerization is not essential for catalytic activity, the enzyme also forms higher complexes, which is not required for activity in vitro or in vivo, but does confer structural stability); Drosophila melanogaster [Burnett 2004]
- dimer (homodimer); Mus musculus, Homo sapiens, Rattus norvegicus [Pyne 2004]
- hexamer; Homo sapiens [Pyne 2009]
- monomer (1 * 124000, SDS-PAGE); Saccharomyces cerevisiae [Carman 2009b]
- monomer (1 * 95000, about, PAH1, sequence calculation, 1 * 124000, PAH1, SDS-PAGE); Saccharomyces cerevisiae [Carman 2009a]

Molecular weight:
- 101000 Da (PAH1 and PAH2, calculated from sequence); Arabidopsis thaliana [Nakamura 2009]
- 104000 Da (x * 45000, 45-kDA enzyme form, SDS-PAGE, x * 91000, 91-kDA enzyme form, SDS-PAGE, x * 104000, 104-kDa enzyme form, SDS-PAGE); Saccharomyces cerevisiae [Carman 1997]
- 110000 Da (and 60000 Da and 37000 Da, SDS-PAGE, multiple forms of enzyme probably representing the non-glycoslylated and glycosylated forms of EtLPP3); Eimeria tenella [Guo 2015]
- 120000 Da (and 40000 da and 70000 Da, SDS-PAGE, multiple forms of enzyme probably representing the non-glycoslylated and glycosylated forms of EtLPP2); Eimeria tenella [Guo 2015]
- 124000 Da (1 * 95000, about, PAH1, sequence calculation, 1 * 124000, PAH1, SDS-PAGE); Saccharomyces cerevisiae [Carman 2009a]
- 140000 Da (Western blotting); Mus musculus [Zhang 2008b]
- 218000 Da (gel filtration); Sus scrofa [Kanoh 1992]
- 23371 Da (x * 23371, isozyme LPPdelta, sequence calculation); Arabidopsis thaliana [Nakamura 2007]
- 25000 Da (x * 25000, SDS-PAGE); Acholeplasma laidlawii [Berg 1997]
- 25736 Da (x * 25736, isozyme LPPgamma, sequence calculation); Arabidopsis thaliana [Nakamura 2007]
- 265000 Da (native PAGE); Rattus norvegicus [Fleming 1995]
- 27000 Da (x * 27000, SDS-PAGE); Streptomyces coelicolor [Comba 2013]
- 290000-300000 Da (gel filtration); Rattus norvegicus [Fleming 1995]
- 30000 Da (NH2-terminal region, including the conserved NLIP domain present, immunoprecipitation); Mus musculus [Harris 2007]
- 30578 Da (x * 30578, isozyme LPPepsilon1, sequence calculation); Arabidopsis thaliana [Nakamura 2007]
- 31000 Da (x * 31000 + x * 34500 + x * 35000, SDS-PAGE, FLAG-tagged and Myc-tagged LPP1); Cavia porcellus [Long 2008]
- 31512 Da (x * 31512, isozyme LPPepsilon2, sequence calculation); Arabidopsis thaliana [Nakamura 2007]
- 32000 Da (x * 32000 + x * 34000, Western blot analysis, LPP3. X * 33000 , Western blot analysis, LPP2); Cricetulus griseus [Long 2008]
- 32000 Da (x * 33000 + x * 36000, SDS-PAGE, FLAG-tagged and Myc-tagged LPP2. x * 32000 + x * 34000 + x * 36000, SDS-PAGE, FLAG-tagged and Myc-tagged LPP3); Homo sapiens [Long 2008]
- 32158 Da (x * 32158, isoenzyme PAP-2a, calculation from nucleotide sequence); Homo sapiens [Kai 1997]
- 32400 Da (x * 32400, recombinant PA-PSP, SDS-PAGE); Homo sapiens [Theofilopoulos 2008]
- 33000 Da (x * 32000 + x * 34000, Western blot analysis, LPP3. X * 33000 , Western blot analysis, LPP2); Cricetulus griseus [Long 2008]
- 33000 Da (x * 33000 + x * 36000, SDS-PAGE, FLAG-tagged and Myc-tagged LPP2. x * 32000 + x * 34000 + x * 36000, SDS-PAGE, FLAG-tagged and Myc-tagged LPP3); Homo sapiens [Long 2008]
- 34000 Da (x * 32000 + x * 34000, Western blot analysis, LPP3. X * 33000 , Western blot analysis, LPP2); Cricetulus griseus [Long 2008]
- 34000 Da (x * 33000 + x * 36000, SDS-PAGE, FLAG-tagged and Myc-tagged LPP2. x * 32000 + x * 34000 + x * 36000, SDS-PAGE, FLAG-tagged and Myc-tagged LPP3); Homo sapiens [Long 2008]
- 34500 Da (x * 31000 + x * 34500 + x * 35000, SDS-PAGE, FLAG-tagged and Myc-tagged LPP1); Cavia porcellus [Long 2008]
- 35000 Da (LPR1, Western blot analysis); Homo sapiens [Sigal 2007]
- 35000 Da (x * 31000 + x * 34500 + x * 35000, SDS-PAGE, FLAG-tagged and Myc-tagged LPP1); Cavia porcellus [Long 2008]
- 35119 Da (x * 35119, isoenzyme PAP-2b, calculation from nucleotide sequence); Homo sapiens [Kai 1997]
- 36000 Da (x * 33000 + x * 36000, SDS-PAGE, FLAG-tagged and Myc-tagged LPP2. x * 32000 + x * 34000 + x * 36000, SDS-PAGE, FLAG-tagged and Myc-tagged LPP3); Homo sapiens [Long 2008]
- 37000 Da (and 60000 Da and 110000 Da, SDS-PAGE, multiple forms of enzyme probably representing the non-glycoslylated and glycosylated forms of EtLPP3); Eimeria tenella [Guo 2015]
- 37000 Da (gel filtration); Vigna radiata [Kocsis 1996]
- 38000 Da (LPR1, Western blot analysis); Homo sapiens [Sigal 2007]
- 38000 Da (x * 38000, enzyme form PAP2B, SDS-PAGE); Rattus norvegicus [Fleming 1995]
- 40000 Da (and 42000 Da, SDS-PAGE, multiple forms of enzyme probably representing the non-glycoslylated and glycosylated forms of EtLPP1); Eimeria tenella [Guo 2015]
- 40000 Da (and 70000 Da and 120000 Da, SDS-PAGE, multiple forms of enzyme probably representing the non-glycoslylated and glycosylated forms of EtLPP2); Eimeria tenella [Guo 2015]
- 40000 Da (x * 40000, SDS-PAGE); Streptomyces coelicolor [Comba 2013]
- 42000 Da (and 40000 Da, SDS-PAGE, multiple forms of enzyme probably representing the non-glycoslylated and glycosylated forms of EtLPP1); Eimeria tenella [Guo 2015]
- 45000 Da (conserved CLIP domain present, immunoprecipitation); Mus musculus [Harris 2007]
- 45000 Da (x * 45000, 45-kDA enzyme form, SDS-PAGE, x * 91000, 91-kDA enzyme form, SDS-PAGE, x * 104000, 104-kDa enzyme form, SDS-PAGE); Saccharomyces cerevisiae [Carman 1997]
- 46151 Da (x * 46151, isozyme LPPdelta, sequence calculation); Arabidopsis thaliana [Nakamura 2007]
- 51000 Da (x * 51000, cationic enzyme form, SDS-PAGE); Rattus norvegicus [Waggoner 1995]
- 53000-83000 Da; Rattus norvegicus [Pyne 2004]
- 60000 Da (and 37000 Da and 110000 Da, SDS-PAGE, multiple forms of enzyme probably representing the non-glycoslylated and glycosylated forms of EtLPP3); Eimeria tenella [Guo 2015]
- 60000 Da (immunoprecipitation, band only visible at mRNA overexpression levels of 100fold or more); Homo sapiens [Morris 2006]
- 70000 Da (and 40000 Da and 120000 Da, SDS-PAGE, multiple forms of enzyme probably representing the non-glycoslylated and glycosylated forms of EtLPP2); Eimeria tenella [Guo 2015]
- 75000 Da (cytosolic enzyme form, gel filtration); Saccharomyces cerevisiae [Carman 1997]
- 75000 Da (gel filtration); Saccharomyces cerevisiae [Hosaka 1984]
- 83000 Da (x * 83000, SDS-PAGE under reducing and nonreducing conditions); Sus scrofa [Kanoh 1992]
- 91000 Da (x * 45000, 45-kDA enzyme form, SDS-PAGE, x * 91000, 91-kDA enzyme form, SDS-PAGE, x * 104000, 104-kDa enzyme form, SDS-PAGE); Saccharomyces cerevisiae [Carman 1997]
- 95000 Da (1 * 95000, about, PAH1, sequence calculation, 1 * 124000, PAH1, SDS-PAGE); Saccharomyces cerevisiae [Carman 2009a]

pH optimum:
- 5 (assay at); Saccharomyces cerevisiae [Han 2004]
- 5 (assay at, with substrate lysophosphatidic acid); Saccharomyces cerevisiae [Han 2006]
- 5 (enzyme associated with the protein bodies); Vigna radiata [Kocsis 1996]
- 5.1 (cytosolic enzyme); Vicia faba [Kocsis 1996]
- 5.6 (enzyme from particulate fraction); Vicia faba [Kocsis 1996]
- 6 (phosphatidic acid mixed with phosphatidylcholine, PAP-2); Rattus norvegicus [Nanjundan 2000]
- 6-6.5 (and the major activity peak at pH 7.5-8.0, aqueously dispersed phosphatidic acid, cytosolic activity); Rattus norvegicus [Yeung 1979]
- 6-7; Rattus norvegicus [Ravinuthala 1978]
- 6-7 (45-kDa enzyme form); Saccharomyces cerevisiae [Carman 1997]
- 6-7 (45000 Da enzyme form); Saccharomyces cerevisiae [Morlock 1991]
- 6-8 (isozyme LPPgamma, broad optimum); Arabidopsis thaliana [Nakamura 2007]
- 6.5; Momordica charantia [Cao 2014]
- 6.5 (and a minor peak of activity at pH 7.5-8, aqueously dispersed phosphatidic acid, microsomal enzyme); Rattus norvegicus [Yeung 1979]
- 6.5 (assay at); Mus musculus, Rattus norvegicus, Homo sapiens, Saccharomyces cerevisiae, Bos taurus, Eimeria tenella [Long 2006, Pasquare 2004, Takeuchi 2007, Donkor 2007, Carman 2007, Theofilopoulos 2008, Pasquare 2008, Guo 2015]
- 6.5 (pure phosphatidic acid, PAP-2); Rattus norvegicus [Nanjundan 2000]
- 6.5-7.5 (membrane-bound phosphatidic acid, microsomal enzyme); Rattus norvegicus [Yeung 1979, Casola 1979]
- 7 (104-kDa enzyme form); Saccharomyces cerevisiae [Carman 1997]
- 7 (assay at); Mus musculus, Vigna unguiculata [Harris 2007, Long 2008, Gropler 2009, Franca 2008]
- 7 (isozyme LPPepsilon1); Arabidopsis thaliana [Nakamura 2007]
- 7 (isozyme LPPepsilon2); Arabidopsis thaliana [Nakamura 2007]
- 7 (reaction with diacylglycerol diphosphate or lysophosphatidate); Saccharomyces cerevisiae [Furneisen 2000]
- 7-7.4; Sus scrofa [Kanoh 1992]
- 7-7.5; Saccharomyces cerevisiae [Carman 2009a]
- 7-8 (75-kDa enzyme form); Saccharomyces cerevisiae [Carman 1997]
- 7.1 (assay at); Homo sapiens [Grkovich 2006]
- 7.4 (assay at); Mus musculus, Homo sapiens [Grimsey 2008]
- 7.4-7.6; Rattus norvegicus [Hosaka 1975]
- 7.4-8 (membrane-bound phosphatidic acid, cytosolic enzyme); Rattus norvegicus [Yeung 1979, Casola 1979]
- 7.5; Bos taurus, Saccharomyces cerevisiae [Pasquare de Garcia 1986, Hosaka 1984, Kocsis 1996]
- 7.5 (assay at); Homo sapiens, Rattus norvegicus, Parageobacillus toebii [Burgdorf 2008, Zhang 2008a]
- 7.5 (assay at, with substrate phosphatidic acid); Saccharomyces cerevisiae [Han 2006]
- 7.5 (enzyme from endoplasmic reticumum); Vigna radiata [Kocsis 1996]
- 7.5 (reaction with phosphatidic acid); Saccharomyces cerevisiae [Furneisen 2000]
- 7.5-8 (and a distinct optimum at pH 6.0-6.5, aqueously dispersed phosphatidic acid, cytosolic enzyme); Rattus norvegicus [Yeung 1979]
- 8 (dephosphorylation of phosphatidic acid and p-nitrophenyl phosphate); Acholeplasma laidlawii [Berg 1997]
- 9; Spinacia oleracea [Joyard 1979]

pH range:
- 5-10 (isozyme LPPepsilon1); Arabidopsis thaliana [Nakamura 2007]
- 5-10 (isozyme LPPepsilon2); Arabidopsis thaliana [Nakamura 2007]
- 5-10 (isozyme LPPgamma); Arabidopsis thaliana [Nakamura 2007]
- 5-8 (pH 5.0: about 40% of maximal activity, pH 8.0: about 40% of maximal activity, reaction with lysophosphatidic acid); Saccharomyces cerevisiae [Furneisen 2000]
- 5.5-8 (pH 5.0: about 45% of maximal activity, pH 8.0: about 35% of maximal activity, reaction with diacylglycerol diphosphate); Saccharomyces cerevisiae [Furneisen 2000]
- 5.5-9 (pH 5.0: about 55% of maximal activity, pH 9.0: about 80% of maximal activity, reaction with phosphatidic acid); Saccharomyces cerevisiae [Furneisen 2000]
- 6-8 (pH 6.0: about 40% of maximal activity, pH 8.0: about 25% of maximal activity); Bos taurus [Pasquare de Garcia 1986]
- 7-9 (pH 7.0: 83% of maximal activity, pH 9.0: about 36% of maximal activity); Saccharomyces cerevisiae [Hosaka 1984]
- 7.2-8.2 (pH 7.2: 76% of maximal activity, pH 8.2: 74% of maximal activity); Rattus norvegicus [Hosaka 1975]
- 7.5-10 (pH 7.5: about 30% of maximal activity, pH 10.0: about 25% of maximal activity); Spinacia oleracea [Joyard 1979]

Temperature optimum:
- 30 °C (assay at); Mus musculus, Saccharomyces cerevisiae, Homo sapiens, Vigna unguiculata [Long 2006, Han 2006, Han 2004, Harris 2007, Carman 2007, Long 2008, Grimsey 2008, Gropler 2009, Franca 2008]
- 37 °C (assay at); Rattus norvegicus, Homo sapiens, Mus musculus, Saccharomyces cerevisiae, Bos taurus, Eimeria tenella [Pasquare 2004, Burgdorf 2008, Takeuchi 2007, Grkovich 2006, Donkor 2007, Theofilopoulos 2008, Pasquare 2008, Guo 2015]
- 53-60 °C; Momordica charantia [Cao 2014]
- 65 °C (assay at); Parageobacillus toebii [Zhang 2008a]

Thermal stability:
- 30 °C (45000 Da enzyme form, unstable above); Saccharomyces cerevisiae [Morlock 1991]
- 30 °C (inhibition of the 45-kDa and 104-kDa enzyme forms, unstable above); Saccharomyces cerevisiae [Carman 1997]
- 50 °C (45000 Da enzyme form, complete inactivation after 20 min); Saccharomyces cerevisiae [Morlock 1991]
- 55 °C (10 min, over 80% of the Mg2+-dependent activity is lost durring incubation of cytosol and microsomal fractions, the Mg2+-independent enzyme is stable); Rattus norvegicus [Jamdar 1984]
- 55 °C (20 min, 70% loss of activity with membrane-bound phosphatidic acid, 24% loss of activity with aqueously dispersed phosphatidic acid); Rattus norvegicus [Casola 1981]
- 55 °C (activity of PAP-2 is not seriously affected after 20 min); Rattus norvegicus [Nanjundan 2000]
- 60 °C (30 min, 50% remaining activity); Parageobacillus toebii [Zhang 2008a]

References:
[Pasquare de Garcia 1986] Pasquare de Garcia, S.J.; Giusto, N.M. Phosphatidate phosphatase activity in isolated rod outer segment from bovine retina (1986), Biochim. Biophys. Acta, 875, 195-202.
[Hosaka 1984] Hosaka, K.; Yamashita, S. Partial purification and properties of phosphatidate phosphatase in Saccharomyces cerevisiae (1984), Biochim. Biophys. Acta, 796, 102-109.
[Jamdar 1984] Jamdar, S.C.; Osborne, L.J.; Wells, G.N. Glycerolipid biosynthesis in rat adipose tissue 12. Properties of Mg2+-dependent and -independent phosphatidate phosphohydrolase (1984), Arch. Biochem. Biophys., 233, 370-377.
[Joyard 1979] Joyard, J.; Douce, R. Characterization of phosphatidate phosphohydrolase activity associated with chloroplast envelope membranes (1979), FEBS Lett., 102, 147-150.
[Casola 1981] Casola, P.G.; Possmayer, F. Separation and characterization of the membrane-bound and aqueously dispersed phosphatidate phosphatidic acid phosphohydrolase activities in rat lung (1981), Biochim. Biophys. Acta, 664, 298-315.
[Yeung 1979] Yeung, A.; Casola, P.G.; Wong, C.; Fellows, J.F.; Possmayer, F. Pulmonary phosphatidic acid phosphatase. A comparative study of the aqueously dispersed phosphatidate-dependent and membrane-bound phosphatidate-dependent phosphatidic acid phosphatase activities of rat lung (1979), Biochim. Biophys. Acta, 574, 226-239.
[Casola 1979] Casola, P.G.; Possmayer, F. Pulmonary phosphatidic acid phosphatase. Properties of membrane-bound phosphatidate-dependent phosphatidic acid phosphatase in rat lung (1979), Biochim. Biophys. Acta, 574, 212-225.
[Ravinuthala 1978] Ravinuthala, H.R.; Miller, J.C.; Weinhold, P.A. Phosphatidate phosphatase: activity and properties in fetal and adult rat lung (1978), Biochim. Biophys. Acta, 530, 347-356.
[Carman 1997] Carman, G.M. Phosphatidate phosphatases and diacylglycerol pyrophosphate phosphatases in Saccharomyces cerevisiae and Escherichia coli (1997), Biochim. Biophys. Acta, 1348, 45-55.
[Hosaka 1975] Hosaka, K.; Yamashita, S.; Numa, S. Partial purification, properties, and subcellular distribution of rat liver phosphatidate phosphatase (1975), J. Biochem., 77, 501-509.
[Kai 1997] Kai, M.; Wada, I.; Imai, S.; Sakane, F.; Kanoh, H. Cloning and characterization of two human isozymes of Mg2+-independent phosphatidic acid phosphatase (1997), J. Biol. Chem., 272, 24572-24578.
[Waggoner 1995] Waggoner, D.W.; Martin, A.; Dewald, J.; Gomez-Munoz, A.; Brindley, D.N. Purification and characterization of a novel plasma membrane phosphatidate phosphohydrolase from rat liver (1995), J. Biol. Chem., 270, 19422-19429.
[Kanoh 1992] Kanoh, H.; Imai, S.; Yamada, K.; Sakane, F. Purification and properties of phosphatidic acid phosphatase from porcine thymus membranes (1992), J. Biol. Chem., 267, 25309-25314.
[Berg 1997] Berg, S.; Wieslander, A. Purification of a phosphatase which hydrolyzes phosphatidic acid, a key intermediate in glucolipid synthesis in Acholeplasma laidlawii A membranes (1997), Biochim. Biophys. Acta, 1330, 225-232.
[Morlock 1991] Morlock, K.R.; McLaughlin, J.J.; Lin, Y.P.; Carman, G.M. Phosphatidate phosphatase from Saccharomyces cerevisiae. Isolation of 45- and 104-kDa forms of the enzyme that are differentially regulated by inositol (1991), J. Biol. Chem., 266, 3586-3593.
[Kocsis 1996] Kocsis, M.G.; Weselake, R.J. Phosphatidate phosphatases of mammals, yeast, and higher plants (1996), Lipids, 31, 785-802.
[Fleming 1995] Fleming, I.N.; Yeaman, S.J. Purification and characterization of N-ethylmaleimide-insensitive phosphatidic acid phosphohydrolase (PAP2) from rat liver (1995), Biochem. J., 308, 983-989.
[English 1997] English, D.; Martin, M.; Harvea, K.A.; Akard, L.P.; Allen, R.; Widlanski, T.S.; Garcia, J.G.; Siddiqui, R.A. Characterization and purification of neutrophil ecto-phosphatidic acid phosphohydrolase (1997), Biochem. J., 324, 941-950.
[Zhang 2000] Zhang, Q.X.; Pilquil, C.S.; Dewald, J.; Berthiaume, L.G.; Brindley, D.N. Identification of structurally important domains of lipid phosphate phosphatase-1: implications for its sites of action (2000), Biochem. J., 345, 181-184.
[Furneisen 2000] Furneisen, J.M.; Carman, G.M. Enzymological properties of the LPP1-encoded lipid phosphatase from Saccharomyces cerevisiae (2000), Biochim. Biophys. Acta, 1484, 71-82.
[Nanjundan 2000] Nanjundan, M.; Possmayer, F. Characterization of the pulmonary N-ethylmaleimide-insensitive phosphatidate phosphohydrolase (2000), Exp. Lung Res., 26, 361-381.
[Long 2006] Long, J.S.; Yokoyama, K.; Tigyi, G.; Pyne, N.J.; Pyne, S. Lipid phosphate phosphatase-1 regulates lysophosphatidic acid- and platelet-derived-growth-factor-induced cell migration (2006), Biochem. J., 394, 495-500.
[Burnett 2004] Burnett, C.; Makridou, P.; Hewlett, L.; Howard, K. Lipid phosphate phosphatases dimerise, but this interaction is not required for in vivo activity (2004), BMC Biochem., 5, 2.
[Han 2006] Han, G.S.; Wu, W.I.; Carman, G.M. The Saccharomyces cerevisiae lipin homologue is a Mg2+-dependent phosphatidate phosphatase enzyme (2006), J. Biol. Chem., 281, 9210-9218.
[Brindley 2004] Brindley, D.N. Lipid phosphate phosphatases and related proteins: signaling functions in development, cell division, and cancer (2004), J. Cell. Biochem., 92, 900-912.
[Pasquare 2004] Pasquare, S.J.; Salvador, G.A.; Giusto, N.M. Phospholipase D and phosphatidate phosphohydrolase activities in rat cerebellum during aging (2004), Lipids, 39, 553-560.
[Pyne 2004] Pyne, S.; Kong, K.C.; Darroch, P.I. Lysophosphatidic acid and sphingosine 1-phosphate biology: the role of lipid phosphate phosphatases (2004), Semin. Cell Dev. Biol., 15, 491-501.
[Burgdorf 2008] Burgdorf, C.; Prey, A.; Richardt, G.; Kurz, T. A HPLC-fluorescence detection method for determination of phosphatidic acid phosphohydrolase activity: application in human myocardium (2008), Anal. Biochem., 374, 291-297.
[Takeuchi 2007] Takeuchi, M.; Harigai, M.; Momohara, S.; Ball, E.; Abe, J.; Furuichi, K.; Kamatani, N. Cloning and characterization of DPPL1 and DPPL2, representatives of a novel type of mammalian phosphatidate phosphatase (2007), Gene, 399, 174-180.
[Han 2004] Han, G.S.; Johnston, C.N.; Carman, G.M. Vacuole membrane topography of the DPP1-encoded diacylglycerol pyrophosphate phosphatase catalytic site from Saccharomyces cerevisiae (2004), J. Biol. Chem., 279, 5338-5345.
[Grkovich 2006] Grkovich, A.; Johnson, C.A.; Buczynski, M.W.; Dennis, E.A. Lipopolysaccharide-induced cyclooxygenase-2 expression in human U937 macrophages is phosphatidic acid phosphohydrolase-1-dependent (2006), J. Biol. Chem., 281, 32978-32987.
[Morris 2006] Morris, K.E.; Schang, L.M.; Brindley, D.N. Lipid phosphate phosphatase-2 activity regulates S-phase entry of the cell cycle in Rat2 fibroblasts (2006), J. Biol. Chem., 281, 9297-9306.
[Harris 2007] Harris, T.E.; Huffman, T.A.; Chi, A.; Shabanowitz, J.; Hunt, D.F.; Kumar, A.; Lawrence, J.C. Insulin controls subcellular localization and multisite phosphorylation of the phosphatidic acid phosphatase, lipin 1 (2007), J. Biol. Chem., 282, 277-286.
[Nakamura 2007] Nakamura, Y.; Tsuchiya, M.; Ohta, H. Plastidic phosphatidic acid phosphatases identified in a distinct subfamily of lipid phosphate phosphatases with prokaryotic origin (2007), J. Biol. Chem., 282, 29013-29021.
[Donkor 2007] Donkor, J.; Sariahmetoglu, M.; Dewald, J.; Brindley, D.N.; Reue, K. Three mammalian lipins act as phosphatidate phosphatases with distinct tissue expression patterns (2007), J. Biol. Chem., 282, 3450-3457.
[Han 2007] Han, G.S.; Siniossoglou, S.; Carman, G.M. The cellular functions of the yeast lipin homolog PAH1p are dependent on its phosphatidate phosphatase activity (2007), J. Biol. Chem., 282, 37026-37035.
[Sigal 2007] Sigal, Y.J.; Quintero, O.A.; Cheney, R.E.; Morris, A.J. Cdc42 and ARP2/3-independent regulation of filopodia by an integral membrane lipid-phosphatase-related protein (2007), J. Cell Sci., 120, 340-352.
[Carman 2007] Carman, G.M.; Wu, W.I. Lipid phosphate phosphatases from Saccharomyces cerevisiae (2007), Methods Enzymol., 434, 305-315.
[Kim 2007] Kim, Y.; Gentry, M.S.; Harris, T.E.; Wiley, S.E.; Lawrence, J.C.; Dixon, J.E. A conserved phosphatase cascade that regulates nuclear membrane biogenesis (2007), Proc. Natl. Acad. Sci. USA, 104, 6596-6601.
[Carman 2006] Carman, G.M.; Han, G.S. Roles of phosphatidate phosphatase enzymes in lipid metabolism (2006), Trends Biochem. Sci., 31, 694-699.
[Long 2008] Long, J.S.; Pyne, N.J.; Pyne, S. Lipid phosphate phosphatases form homo- and hetero-oligomers: catalytic competency, subcellular distribution and function (2008), Biochem. J., 411, 371-377.
[Theofilopoulos 2008] Theofilopoulos, S.; Lykidis, A.; Leondaritis, G.; Mangoura, D. Novel function of the human presqualene diphosphate phosphatase as a type II phosphatidate phosphatase in phosphatidylcholine and triacylglyceride biosynthesis pathways (2008), Biochim. Biophys. Acta, 1781, 731-742.
[Zhang 2008a] Zhang, Y.; Yang, Z.; Huang, X.; Peng, J.; Fei, X.; Gu, S.; Xie, Y.; Ji, C.; Mao, Y. Cloning, expression, and characterization of a thermostable PAP2L2, a new member of the type-2 phosphatidic acid phosphatase family from Geobacillus toebii T-85 (2008), Biosci. Biotechnol. Biochem., 72, 3134-3141.
[Grimsey 2008] Grimsey, N.; Han, G.S.; OHara, L.; Rochford, J.J.; Carman, G.M.; Siniossoglou, S. Temporal and spatial regulation of the phosphatidate phosphatases lipin 1 and 2 (2008), J. Biol. Chem., 283, 29166-29174.
[Carman 2009a] Carman, G.M.; Han, G. Phosphatidic acid phosphatase, a key enzyme in the regulation of lipid synthesis (2009), J. Biol. Chem., 284, 2593-2597.
[Gropler 2009] Gropler, M.C.; Harris, T.E.; Hall, A.M.; Wolins, N.E.; Gross, R.W.; Han, X.; Chen, Z.; Finck, B.N. Lipin 2 is a liver-enriched phosphatidate phosphohydrolase enzyme that is dynamically regulated by fasting and obesity in mice (2009), J. Biol. Chem., 284, 6763-6772.
[Reue 2008] Reue, K.; Brindley, D.N. Thematic Review Series: Glycerolipids. Multiple roles for lipins/phosphatidate phosphatase enzymes in lipid metabolism (2008), J. Lipid Res., 49, 2493-2503.
[Pasquare 2008] Pasquare, S.J.; Salvador, G.A.; Giusto, N.M. Involvement of lysophosphatidic acid, sphingosine 1-phosphate and ceramide 1-phosphate in the metabolization of phosphatidic acid by lipid phosphate phosphatases in bovine rod outer segments (2008), Neurochem. Res., 33, 1205-1215.
[Franca 2008] Franca, M.G.; Matos, A.R.; Darcy-Lameta, A.; Passaquet, C.; Lichtle, C.; Zuily-Fodil, Y.; Pham-Thi, A.T. Cloning and characterization of drought-stimulated phosphatidic acid phosphatase genes from Vigna unguiculata (2008), Plant Physiol. Biochem., 46, 1093-1100.
[Pyne 2009] Pyne, S.; Lee, S.C.; Long, J.; Pyne, N.J. Role of sphingosine kinases and lipid phosphate phosphatases in regulating spatial sphingosine 1-phosphate signalling in health and disease (2009), Cell. Signal., 21, 14-21.
[Donkor 2009] Donkor, J.; Zhang, P.; Wong, S.; OLoughlin, L.; Dewald, J.; Kok, B.P.; Brindley, D.N.; Reue, K. A conserved serine residue is required for the phosphatidate phosphatase activity but not the transcriptional coactivator functions of lipin-1 and lipin-2 (2009), J. Biol. Chem., 284, 29968-29978.
[Zhang 2008b] Zhang, P.; OLoughlin, L.; Brindley, D.N.; Reue, K. Regulation of lipin-1 gene expression by glucocorticoids during adipogenesis (2008), J. Lipid Res., 49, 1519-1528.
[Nakamura 2009] Nakamura, Y.; Koizumi, R.; Shui, G.; Shimojima, M.; Wenk, M.R.; Ito, T.; Ohta, H. Arabidopsis lipins mediate eukaryotic pathway of lipid metabolism and cope critically with phosphate starvation (2009), Proc. Natl. Acad. Sci. USA, 106, 20978-20983.
[Chatterjee 2011] Chatterjee, I.; Humtsoe, J.O.; Kohler, E.E.; Sorio, C.; Wary, K.K. Lipid phosphate phosphatase-3 regulates tumor growth via beta-catenin and Cyclin-D1 signaling (2011), Mol. Cancer, 10, 51.
[Choi 2012] Choi, H.S.; Su, W.M.; Han, G.S.; Plote, D.; Xu, Z.; Carman, G.M. Pho85p-Pho80p phosphorylation of yeast Pah1p phosphatidate phosphatase regulates its activity, location, abundance, and function in lipid metabolism (2012), J. Biol. Chem., 287, 11290-11301.
[Kok 2014] Kok, B.P.; Skene-Arnold, T.D.; Ling, J.; Benesch, M.G.; Dewald, J.; Harris, T.E.; Holmes, C.F.; Brindley, D.N. Conserved residues in the N terminus of lipin-1 are required for binding to protein phosphatase-1c, nuclear translocation, and phosphatidate phosphatase activity (2014), J. Biol. Chem., 289, 10876-10886.
[Comba 2013] Comba, S.; Menendez-Bravo, S.; Arabolaza, A.; Gramajo, H. Identification and physiological characterization of phosphatidic acid phosphatase enzymes involved in triacylglycerol biosynthesis in Streptomyces coelicolor (2013), Microb. Cell Fact., 12, 0009.
[Cao 2014] Cao, H.; Sethumadhavan, K.; Grimm, C.C.; Ullah, A.H. Characterization of a soluble phosphatidic acid phosphatase in bitter melon (Momordica charantia) (2014), PLoS ONE, 9, e106403.
[Carman 2009b] Carman, G.M.; Han, G.S. Phosphatidic acid phosphatase, a key enzyme in the regulation of lipid synthesis (2009), J. Biol. Chem., 284, 2593-2597 .
[Park 2017] Park, Y.; Han, G.S.; Carman, G.M. A conserved tryptophan within the WRDPLVDID domain of yeast Pah1 phosphatidate phosphatase is required for its in vivo function in lipid metabolism (2017), J. Biol. Chem., 292, 19580-19589 .
[Pillai 2017] Pillai, A.N.; Shukla, S.; Gautam, S.; Rahaman, A. Small phosphatidate phosphatase (TtPAH2) of Tetrahymena complements respiratory function and not membrane biogenesis function of yeast PAH1 (2017), J. Biosci., 42, 613-621 .
[Guo 2015] Guo, A.; Cai, J.; Luo, X.; Zhang, S.; Hou, J.; Li, H.; Cai, X. Cloning and characterization of three Eimeria tenella lipid phosphate phosphatases (2015), PLoS ONE, 10, e122736 .